ZNT4 proton-coupled zinc antiporter homodimer
Organism: Homo sapiens
Complex Portal accession: CPX-8429
Also called: SLC30A3 zinc transporter homodimer
Assembly: Homodimer

Proton-coupled zinc ion antiporter which is expressed in the lysosome where it imports Zn2+ from the the cytoplasm into the lysosmal lumen. Expressed in specialized secretory tissues, including the mammary gland where it imports Zn2+ into vesicles for secretion into milk during lactation.

Properties: Forms a dimeric structure with four Zn2+ binding sites within each subunit. The transmembrane domain of each subunit undergoes a large structural rearrangement during the transport cycle. When in the inward-facing state, the higher cytosolic pH environment allows for high-affinity Zn2+ binding at the primary Zn2+ binding site. On moving to the outward-facing state, the primary Zn2+ binding site becomes exposed to the low pH environment of the insulin secretory granule and the subsequent protonation of site, most probably on two histidine residues, effectively reduce the Zn2+ affinity and promotes its release.

Gene Ontology: vesicle membrane (GO:0012506); transmembrane transporter complex (GO:1902495); antiporter activity (GO:0015297); zinc ion transmembrane transporter activity (GO:0005385); zinc ion binding (GO:0008270)

Components:
SLC30A4 (Probable proton-coupled zinc antiporter SLC30A4, UniProt O14863), 2 copies

Ligands: Zinc2+ (CHEBI:29105)
Rhea reactions: RHEA:72627
Evidence: physical interaction evidence used in manual assertion (ECO:0000353); intact:EBI-16360242
References: PMID 37360130, PMID 33485965, PMID 21548772